One subsystem of Pseudomonas aeruginosa PA14 (BioModels MODEL2205090001), a genome-scale metabolic model of Pseudomonas aeruginosa UCBPP-PA14: 26 reactions and 32 genes.
The model assigns no subsystems; reactions are grouped by the KEGG pathway of their KEGG reaction, so a group may be only a fragment of its pathway.

- S-Adenosyl-L-homocysteine + H2O <=> Adenosine + L-Homocysteine in the cytosol. Adenosylhomocysteinase (EC 3.3.1.1), encoded by PA14_05620. Rhea 21708, 21709; KEGG R00192; MetaNetX MNXR95492.
- Glycine betaine + L-Homocysteine => L-Methionine + N,N-Dimethylglycine in the cytosol. Betaine-homocysteine S-methyltransferase (EC 2.1.1.5), encoded by PA14_24290. Rhea 22339, 22338; KEGG R02821; MetaNetX MNXR96250.
- ATP + H2O + L-Methionine => S-Adenosyl-L-methionine + Phosphate + Diphosphate in the cytosol. Methionine adenosyltransferase (EC 2.5.1.6), encoded by PA14_07090. Rhea 21080, 21081; KEGG R00177; MetaNetX MNXR101407.
- S-Adenosyl-L-methionine + H+ => S-Adenosylmethioninamine + CO2 in the cytosol. Adenosylmethionine decarboxylase (EC 4.1.1.50), encoded by PA14_08390 or PA14_63110. Rhea 15981, 15982; KEGG R00178; MetaNetX MNXR95455.
- S-Adenosylmethioninamine + Putrescine => 5-Methylthioadenosine + H+ + Spermidine in the cytosol. Spermidine synthase (EC 2.5.1.16), encoded by PA14_63120 or PA14_42690. Rhea 12721, 12722; KEGG R01920; MetaNetX MNXR95860.
- 5-Methylthioadenosine + Phosphate => Adenine + 5-Methylthio-5-deoxy-D-ribose 1-phosphate in the cytosol. 5  methylthioadenosine phosphorylase (EC 2.4.2.28, 2.4.2.44), encoded by PA14_25210. Rhea 11852, 11853; KEGG R01402; MetaNetX MNXR101745.
- 5-Methylthio-5-deoxy-D-ribose 1-phosphate <=> 5-Methylthio-5-deoxy-D-ribulose 1-phosphate in the cytosol. 5-methylthioribose-1-phosphate isomerase (EC 5.3.1.23), encoded by PA14_23250. Rhea 19989, 19990; KEGG R04420; MetaNetX MNXR101759.
- 5-Methylthio-5-deoxy-D-ribulose 1-phosphate => H2O + 2,3-diketo-5-methylthio-1-phosphopentane in the cytosol. 5-Methylthio-5-deoxy-D-ribulose 1-phosphate dehydratase (EC 4.2.1.109), encoded by PA14_42740. Rhea 15549, 15550; KEGG R07392; MetaNetX MNXR125830.
- N-Formyl-L-methionine + H2O <=> Formate + L-Methionine in the cytosol. N-Formyl-L-methionine amidohydrolase (EC 3.5.1.31, 3.5.1.88), encoded by PA14_49870.
- 1,2-dihydroxy-3-keto-5-methylthiopentene + O2 <=> CO + Formate + 2 H+ + 3-Methylthiopropionate in the cytosol. 1,2-dihydroxy-5-(methylthio)pent-1-en-3-one:oxygen oxidoreductase (EC 1.13.11.53, 1.13.11.54), encoded by PA14_42730.
- 5-Methyltetrahydrofolate + L-Homocysteine => H+ + L-Methionine + 5,6,7,8-Tetrahydrofolate in the cytosol. Methionine synthase (EC 2.1.1.13, 2.1.1.14), encoded by PA14_40670 or PA14_39590. Rhea 11172, 11173; KEGG R00946; MetaNetX MNXR101481.
- L-Aspartate + ATP <=> 4-Phospho-L-aspartate + ADP in the cytosol. Aspartate kinase (EC 2.7.2.4), encoded by PA14_52580. Rhea 23776, 23777; KEGG R00480; MetaNetX MNXR96085.
- L-Aspartate 4-semialdehyde + Nicotinamide adenine dinucleotide phosphate + Phosphate <=> 4-Phospho-L-aspartate + H+ + Nicotinamide adenine dinucleotide phosphate - reduced in the cytosol. Aspartate-semialdehyde dehydrogenase (EC 1.2.1.11), encoded by PA14_23800. Rhea 24284, 24285; KEGG R02291; MetaNetX MNXR96039.
- Acetyl-CoA + L-Homoserine <=> Coenzyme A + O Acetyl L homoserine in the cytosol. Homoserine O trans acetylase (EC 2.3.1.31), encoded by PA14_05080 and PA14_05070. Rhea 13701, 13702; KEGG R01776; MetaNetX MNXR100736.
- Hydrogen sulfide + O Acetyl L homoserine => Acetate + H+ + L-Homocysteine in the cytosol. O acetylhomoserine  thiol  lyase (EC 2.5.1.49, 2.5.1.-), encoded by PA14_66440 or PA14_23930. Rhea 27822, 27823; KEGG R01287; MetaNetX MNXR95631.
- L-Methionine Sulfoxide + Reduced thioredoxin => H2O + L-Methionine + Oxidized thioredoxin in the cytosol. L-methionine-S-oxide reductase (EC 1.8.4.14, 1.8.4.13, 1.8.4.11), encoded by ((PA14_66330 or PA14_27570) and PA14_69200) or ((PA14_66330 or PA14_27570) and PA14_11340). KEGG R02025; MetaNetX MNXR101484.
- Acetyl-CoA + L-Serine <=> O-Acetyl-L-serine + Coenzyme A in the cytosol. Serine O-acetyltransferase (EC 2.3.1.30), encoded by PA14_14700 or PA14_54880. Rhea 24560, 24561; KEGG R00586; MetaNetX MNXR104275.
- O-Acetyl-L-serine + Hydrogen sulfide => Acetate + L-Cysteine + H+ in the cytosol. Cysteine synthase (EC 2.5.1.65, 2.5.1.47), encoded by PA14_29110 or PA14_52210 or PA14_50660. Rhea 14829, 14830; KEGG R00897; MetaNetX MNXR97007.
- L-Cysteine + H2O => Hydrogen sulfide + Ammonium + Pyruvate in the cytosol. Cysteine Desulfhydrase (EC 4.4.1.8, 4.4.1.1, 4.4.1.28), encoded by PA14_05230. Rhea 24931, 24932; KEGG R00782; MetaNetX MNXR96994.
- L-Cysteine + O-Succinyl-L-homoserine => L-Cystathionine + H+ + Succinate in the cytosol. O-succinylhomoserine lyase (L-cysteine) (EC 2.5.1.48, 2.5.1.-), encoded by PA14_23930. Rhea 20397, 20398; KEGG R03260; MetaNetX MNXR104380.
- L-Cystathionine + H2O => 2-Oxobutanoate + L-Cysteine + Ammonium in the cytosol. Cystathionine g lyase (EC 4.4.1.1), encoded by PA14_05230. Rhea 14005, 14006; KEGG R01001; MetaNetX MNXR97012.
- O-Acetyl-L-serine + Thiosulfate => Acetate + S-Sulfo-L-cysteine in the cytosol. O-acetyl-L-serine sulfhydrylase (EC 2.5.1.47), encoded by PA14_52210. Rhea 30891, 30892; KEGG R03132; MetaNetX MNXR95415.
- H2O + O-Succinyl-L-homoserine => 2-Oxobutanoate + H+ + Ammonium + Succinate in the cytosol. O succinylhomoserine lyase  elimination   reversible (EC 4.2.99.9, 2.5.1.48, 4.3.1.-, 2.5.1.-), encoded by PA14_23930. KEGG R00999; MetaNetX MNXR104384.
- 1,2-dihydroxy-3-keto-5-methylthiopentene + O2 => 2-keto-4-methylthiobutyrate + Formate + 2 H+ in the cytosol. 1,2-dihydroxy-5-(methylthio)pent-1-en-3-one:oxygen oxidoreductase (EC 1.13.11.54, 1.13.11.53), encoded by PA14_42730.
- L-Glutamate + 2-keto-4-methylthiobutyrate => 2-Oxoglutarate + L-Methionine in the cytosol. 2-keto-4-methylthiobutyrate transamination (EC 2.6.1.5, 2.6.1.57, 2.6.1.-), encoded by PA14_14940. Rhea 25796, 25797; KEGG R07396; MetaNetX MNXR95923.
- L-Homoserine + Nicotinamide adenine dinucleotide phosphate <=> L-Aspartate 4-semialdehyde + H+ + Nicotinamide adenine dinucleotide phosphate - reduced in the cytosol. Homoserine dehydrogenase (NADPH) (EC 1.1.1.3), encoded by PA14_16070. Rhea 15761, 15762; KEGG R01775; MetaNetX MNXR100734.

Subsystem: Cysteine and methionine metabolism